Organism: Heliobacterium modesticaldum (strain ATCC 51547 / Ice1)

Sub-pathway: CoA from (R)-pantothenate
Step 4 of 5: Phosphopantetheine adenylyltransferase, gene coaD (Helmi_20850), UniProt B0TGU9, EC 2.7.7.3
  (R)-4'-phosphopantetheine + ATP + H(+) = 3'-dephospho-CoA + diphosphate [RHEA:19801]
  Cofactors: Mg(2+)
  Location: Cytoplasm
  Function: Reversibly transfers an adenylyl group from ATP to 4'-phosphopantetheine, yielding dephospho-CoA (dPCoA) and pyrophosphate.
  Evidence for the pathway: by sequence model

Pathway: coenzyme A biosynthesis (cofactor biosynthesis) in Heliobacterium modesticaldum (strain ATCC 51547 / Ice1).
